MNXR186637: reaction in the MetaNetX namespace

Reaction: (31R)-8,12-diethylbacteriochlorophyll d (MNXM1100420) + diphosphate (MNXM11) = (31R)-8,12-diethylbacteriochlorophyllide d (MNXM1100585) + (2E,6E)-farnesyl diphosphate (MNXM1363833) + H(+) (MNXM1)
Mass and charge balanced.
Compounds:
- (31R)-8,12-diethylbacteriochlorophyll d (MNXM1100420; seedM:cpd31706), C49H61MgN4O4, charge 0, SMILES CCC1=C(C)C2=CC3=C([C@@H](C)O)C(C)=C4C=C5[C@@H](C)[C@H](CCC(=O)OC/C=C(\C)CC/C=C(\C)CCC=C(C)C)C6=C7CC(=O)C8=C7N7C(=C8CC)C=C1N2~[Mg]7(N43)N56
- diphosphate (MNXM11; chebi:33019), HO7P2, charge -3, SMILES [H]OP(=O)([O-])OP(=O)([O-])[O-]
- (31R)-8,12-diethylbacteriochlorophyllide d (MNXM1100585; seedM:cpd33081), C34H36MgN4O4, charge -1, SMILES CCC1=C(C)C2=CC3=C([C@@H](C)O)C(C)=C4C=C5[C@@H](C)[C@H](CCC(=O)[O-])C6=C7CC(=O)C8=C7N7C(=C8CC)C=C1N2~[Mg]7(N43)N56
- (2E,6E)-farnesyl diphosphate (MNXM1363833; chebi:175763), C15H25O7P2, charge -3, SMILES CC(C)=CCC/C(C)=C/CC/C(C)=C/COP(=O)([O-])OP(=O)([O-])[O-]
- H(+) (MNXM1; mnx:PROTON), H, charge 1, SMILES [H+]

The same reaction in each source database:
- ModelSEED rxn46008: Farnesyldiphosphate + (31R)-8,12-diethylbacteriochlorophyllide d = PPi + (31R)-8,12-diethylbacteriochlorophyll d
